Source: MetaCyc pathway diagram

Processes:
1. D-glyceraldehyde 3-phosphate + aldehydo-D-ribose 5-phosphate + gln => phosphate + glu + PLP + 3 H2O + H+
   catalysed by: pyridoxal 5'-phosphate synthase; pyridoxal 5'-phosphate synthase complex (YMR095C, YMR096W); pyridoxal 5'-phosphate synthase complex (PdxS, PdxT)

Pathway name: pyridoxal 5'-phosphate biosynthesis II

Identifier: PWY-6466
